Possible Homo sapiens genes, matched automatically to the figure's text: TGFB1, TGFB2, TGFB3, PDGFA, PDGFB, PDGFC, PDGFD, AKT1, AKT2, AKT3, PIK3CA, PIK3CB, PIK3CD, PIK3CG, PIK3R3, PIK3R4, PIK3R5, PIK3R6, PIK3R1, PIK3R2, JAK1, JAK2, JAK3, TYK2, SOAT1, STAT1, STAT2, STAT3, STAT4, STAT6, STAT5A, STAT5B

Caption: Schematic Diagram of the Canonical and Non-canonical Pathways of the JAK/STAT Signaling Pathway. (A) Non-canonical signaling pathways: TGF-β, PDGF, or mitochondrial ROS induce weak activation and dimerization of unphosphorylated STAT (u-STAT) via the PI3K/AKT pathway, independent of the classical cytokine-receptor-JAK cascade. (B) Canonical signaling pathway: Cytokines drive receptor dimerization, JAKs phosphorylate receptors and STATs to form active p-STAT dimers. These p-STAT dimers translocate to the nucleus, bind to promoters, and regulate the transcription of cytokine response genes. (Created in biorender.com)
Paper: JAK/STAT signaling in liver disease: a therapeutic target or a context-dependent double-edged sword?. Tuokai Wang, et al. J Transl Med. 2026;24(NA). PMC13217973, F1
Pathway figure: Canonical and Non-canonical Pathways of the JAK/STAT Signaling Pathway
